Reaction: Fumiquinazoline F-indoline-2',3'-diol + L-Alanine + ATP <=> Fumiquinazoline A + AMP + Diphosphate + H2O
KEGG reaction R12419

Equation
Fumiquinazoline F-indoline-2',3'-diol + L-Alanine + ATP <=> Fumiquinazoline A + AMP + Diphosphate + H2O

Compounds
- H2O (C00001, H2O)
- ATP (C00002, C10H16N5O13P3)
- Diphosphate (C00013, H4P2O7)
- AMP (C00020, C10H14N5O7P)
- L-Alanine (C00041, C3H7NO2)
- Fumiquinazoline F-indoline-2',3'-diol (C22146, C21H20N4O4)
- Fumiquinazoline A (C22147, C24H23N5O4)

Pathways
- Biosynthesis of various other secondary metabolites (map00997)
- Metabolic pathways (map01100)
- Biosynthesis of secondary metabolites (map01110)

Modules
- Fumiquinazoline biosynthesis, tryptophan + alanine + anthranilate => fumiquinazoline (M00901)

Enzymes
- (EC 6.3.2.-)

Orthologs
- fumiquinazoline A synthase (FMQC, K23667)

Comment
- fumiquinazoline A synthetase
